Caption: Regulation of Hpo pathway signalling by F-actin. Under conditions of low apical F-actin, Hpo pathway activity is high, leading to inhibition of Yki activity and inhibition of tissue growth. When apical F-actin levels are high (upon activation of Dia or inhibition of Cp or Capt), Hpo pathway activity is inhibited leading to activation and nuclear import of Yki, and upregulation of Yki targets, thereby promoting tissue growth. Wts appears to be the key target of negative regulation of the Hpo pathway by apical F-actin. Active Hpo signalling also feeds back to block F-actin accumulation, at least partially independently of Yki function. Physiologically, F-actin accumulation may be regulated by external tension cues, thereby controlling tissue growth via the Hpo pathway.
Paper: Actin up for Hippo. Helena E Richardson. EMBO J. 2011 Jun 15;30(12):2307-2309. PMC3116291, Figure 1
Pathway figure: Regulation of Hpo pathway signalling by F-actin
